# RbkR regulon

Organism: Methanocorpusculum labreanum Z
Source: RegPrecise 3
Regulator type: Transcription factor
Size: 3 genes in 1 operons
Method: comparative genomics reconstruction; positions are relative to the first gene's start codon

Regulated operons:
Operon ribE-ribB-ribH
  Site: TAACTCATTTTTGATTGG at -100 (score 4.6)
  ribE (Mlab_0397): Riboflavin synthase alpha chain (EC 2.5.1.9)
  ribB (Mlab_0396): 3,4-dihydroxy-2-butanone 4-phosphate synthase
  ribH (Mlab_0395): 6,7-dimethyl-8-ribityllumazine synthase (EC 2.5.1.9)

Biological process: Riboflavin biosynthesis
Effector: Flavin mononucleotide
Regulator family: [Other]
Regulator locus tag: Mlab_1629
Regulog: RbkR - Methanomicrobiales
